# hsa-miR-492

Organism: Homo sapiens
Source: miRTarBase
Content: experimentally tested microRNA to target interactions; genes are those of the organism named

Repressed targets with strong evidence (4):
- PTEN (phosphatase and tensin homolog): Luciferase reporter assay, Microarray, Western blot, qRT-PCR; PMID 25253996
- SOCS2 (suppressor of cytokine signaling 2): Luciferase reporter assay, Western blotting, qRT-PCR (site GCAAGGAUAAGCGGACAGGUCCA); PMID 34652255
- BSG (basigin (Ok blood group)): Luciferase reporter assay, qRT-PCR, Western blot; PMID 25862460
- MZF1 (myeloid zinc finger 1): qRT-PCR, Luciferase reporter assay, Western blot; PMID 25284586

Weak evidence from HITS-CLIP, PMID 19536157 (3):
INF2, SAPCD2, TM4SF18

Weak evidence from HITS-CLIP, PMID 23313552 (1):
- TAX1BP3 (Tax1 binding protein 3)

Weak evidence from HITS-CLIP, PMID 23824327 (5):
- SAMD12 (sterile alpha motif domain containing 12)
- SLC38A5 (solute carrier family 38 member 5)
- PYCR3 (pyrroline-5-carboxylate reductase 3)
- AKIRIN1 (akirin 1)
- GAPVD1 (GTPase activating protein and VPS9 domains 1)

Weak evidence from HITS-CLIP, PMID 24906430 (1):
UBN2

Weak evidence from Microarray, qRT-PCR, PMID 21319197 (8):
ALB, BAAT, BID, CDKN2A, GDA, HSD3B1, ST6GAL1, TCF21

Weak evidence from PAR-CLIP, PMID 20371350 (5):
BTG2, HNRNPAB, RCC2, RFWD3, SURF6

Weak evidence from PAR-CLIP, PMID 21572407 (1):
MAT2A

Weak evidence from PAR-CLIP, PMID 22012620 (5):
- CYP20A1 (cytochrome P450 family 20 subfamily A member 1)
- MAP2K2 (mitogen-activated protein kinase kinase 2)
- PDZD8 (PDZ domain containing 8)
- PPP6R1 (protein phosphatase 6 regulatory subunit 1)
- SPA17 (sperm autoantigenic protein 17)

Weak evidence from PAR-CLIP, PMID 23446348 (2):
CEBPG, DHX33

Weak evidence from PAR-CLIP, PMID 23592263 (5):
- TMEM239 (transmembrane protein 239)
- BUB3 (BUB3 mitotic checkpoint protein)
- IGF1R (insulin like growth factor 1 receptor)
- ZER1 (zyg-11 related cell cycle regulator)
- RPH3AL (rabphilin 3A like (without C2 domains))

Weak evidence from PAR-CLIP, PMID 26701625 (5):
COLGALT1, GMEB2, PGAP4, WDR45B, XPC

Weak evidence from PAR-CLIP, PMID 27292025 (1):
CDC34
